IMP biosynthesis via de novo pathway in Staphylococcus aureus (strain COL)

Class: Purine metabolism

Sub-pathway: N(1)-(5-phospho-D-ribosyl)glycinamide from 5-phospho-alpha-D-ribose 1-diphosphate
Step 1 of 2: Amidophosphoribosyltransferase, gene purF (SACOL1079), UniProt Q5HH14, EC 2.4.2.14
  5-phospho-beta-D-ribosylamine + L-glutamate + diphosphate = 5-phospho-alpha-D-ribose 1-diphosphate + L-glutamine + H2O [RHEA:14905]
  Cofactors: Mg(2+)
  Function: Catalyzes the formation of phosphoribosylamine from phosphoribosylpyrophosphate (PRPP) and glutamine.
  Evidence for the pathway: by sequence model
Step 2 of 2: Phosphoribosylamine--glycine ligase, gene purD (SACOL1083), UniProt Q5HH10, EC 6.3.4.13
  5-phospho-beta-D-ribosylamine + glycine + ATP = N(1)-(5-phospho-beta-D-ribosyl)glycinamide + ADP + phosphate + H(+) [RHEA:17453]
  Cofactors: Mg(2+), Mn(2+)
  Evidence for the pathway: by sequence model

Sub-pathway: N(2)-formyl-N(1)-(5-phospho-D-ribosyl)glycinamide from N(1)-(5-phospho-D-ribosyl)glycinamide (10-formyl THF route)
Step 1 of 1: Phosphoribosylglycinamide formyltransferase, gene purN (SACOL1081), UniProt Q5HH12, EC 2.1.2.2
  N(1)-(5-phospho-beta-D-ribosyl)glycinamide + (6R)-10-formyltetrahydrofolate = N(2)-formyl-N(1)-(5-phospho-beta-D-ribosyl)glycinamide + (6S)-5,6,7,8-tetrahydrofolate + H(+) [RHEA:15053]
  Evidence for the pathway: by sequence model

Sub-pathway: 5-amino-1-(5-phospho-D-ribosyl)imidazole from N(2)-formyl-N(1)-(5-phospho-D-ribosyl)glycinamide
Step 1 of 2: Phosphoribosylformylglycinamidine synthase subunit PurL, gene purL (SACOL1078), UniProt Q5HH15, EC 6.3.5.3
  N(2)-formyl-N(1)-(5-phospho-beta-D-ribosyl)glycinamide + L-glutamine + ATP + H2O = 2-formamido-N(1)-(5-O-phospho-beta-D-ribosyl)acetamidine + L-glutamate + ADP + phosphate + H(+) [RHEA:17129]
  Location: Cytoplasm
  Evidence for the pathway: by sequence model
Step 1 of 2: Phosphoribosylformylglycinamidine synthase subunit PurQ, gene purQ (SACOL1077), UniProt Q5HH16, EC 6.3.5.3, 3.5.1.2
  N(2)-formyl-N(1)-(5-phospho-beta-D-ribosyl)glycinamide + L-glutamine + ATP + H2O = 2-formamido-N(1)-(5-O-phospho-beta-D-ribosyl)acetamidine + L-glutamate + ADP + phosphate + H(+) [RHEA:17129]
  L-glutamine + H2O = L-glutamate + NH4(+) [RHEA:15889]
  Location: Cytoplasm
  Evidence for the pathway: by sequence model
Step 2 of 2: Phosphoribosylformylglycinamidine cyclo-ligase, gene purM (SACOL1080), UniProt Q5HH13, EC 6.3.3.1
  2-formamido-N(1)-(5-O-phospho-beta-D-ribosyl)acetamidine + ATP = 5-amino-1-(5-phospho-beta-D-ribosyl)imidazole + ADP + phosphate + H(+) [RHEA:23032]
  Location: Cytoplasm
  Evidence for the pathway: by sequence model

Sub-pathway: 5-amino-1-(5-phospho-D-ribosyl)imidazole-4-carboxylate from 5-amino-1-(5-phospho-D-ribosyl)imidazole (N5-CAIR route)
Step 1 of 2: N5-carboxyaminoimidazole ribonucleotide synthase, gene purK (SACOL1074), UniProt Q5HH19, EC 6.3.4.18
  5-amino-1-(5-phospho-beta-D-ribosyl)imidazole + hydrogencarbonate + ATP = 5-carboxyamino-1-(5-phospho-D-ribosyl)imidazole + ADP + phosphate + 2 H(+) [RHEA:19317]
  Function: Catalyzes the ATP-dependent conversion of 5-aminoimidazole ribonucleotide (AIR) and HCO(3)(-) to N5-carboxyaminoimidazole ribonucleotide (N5-CAIR).
  Evidence for the pathway: by sequence model

Sub-pathway: 5-amino-1-(5-phospho-D-ribosyl)imidazole-4-carboxamide from 5-amino-1-(5-phospho-D-ribosyl)imidazole-4-carboxylate
Step 1 of 2: Phosphoribosylaminoimidazole-succinocarboxamide synthase, gene purC (SACOL1075), UniProt Q5HH18, EC 6.3.2.6
  5-amino-1-(5-phospho-D-ribosyl)imidazole-4-carboxylate + L-aspartate + ATP = (2S)-2-[5-amino-1-(5-phospho-beta-D-ribosyl)imidazole-4-carboxamido]succinate + ADP + phosphate + 2 H(+) [RHEA:22628]
  Evidence for the pathway: by sequence model
Step 2 of 2: Adenylosuccinate lyase, gene purB (SACOL1969), UniProt Q5HEL4, EC 4.3.2.2
  N(6)-(1,2-dicarboxyethyl)-AMP => fumarate + AMP [RHEA:16853]
  (2S)-2-[5-amino-1-(5-phospho-beta-D-ribosyl)imidazole-4-carboxamido]succinate => 5-amino-1-(5-phospho-beta-D-ribosyl)imidazole-4-carboxamide + fumarate [RHEA:23920]

Sub-pathway: 5-formamido-1-(5-phospho-D-ribosyl)imidazole-4-carboxamide from 5-amino-1-(5-phospho-D-ribosyl)imidazole-4-carboxamide (10-formyl THF route)
Step 1 of 1: Bifunctional purine biosynthesis protein PurH, gene purH (SACOL1082), UniProt Q5HH11, EC 2.1.2.3, 3.5.4.10
  (6R)-10-formyltetrahydrofolate + 5-amino-1-(5-phospho-beta-D-ribosyl)imidazole-4-carboxamide = 5-formamido-1-(5-phospho-D-ribosyl)imidazole-4-carboxamide + (6S)-5,6,7,8-tetrahydrofolate [RHEA:22192]
  IMP + H2O = 5-formamido-1-(5-phospho-D-ribosyl)imidazole-4-carboxamide [RHEA:18445]
  Evidence for the pathway: by sequence model

Sub-pathway: IMP from 5-formamido-1-(5-phospho-D-ribosyl)imidazole-4-carboxamide
Step 1 of 1: Bifunctional purine biosynthesis protein PurH, gene purH (SACOL1082), UniProt Q5HH11, EC 2.1.2.3, 3.5.4.10
  (6R)-10-formyltetrahydrofolate + 5-amino-1-(5-phospho-beta-D-ribosyl)imidazole-4-carboxamide = 5-formamido-1-(5-phospho-D-ribosyl)imidazole-4-carboxamide + (6S)-5,6,7,8-tetrahydrofolate [RHEA:22192]
  IMP + H2O = 5-formamido-1-(5-phospho-D-ribosyl)imidazole-4-carboxamide [RHEA:18445]
  Evidence for the pathway: by sequence model
